RHEA:27942: threo-3-hydroxy-D-aspartate ammonia-lyase

Enzyme classification: EC 4.3.1.27, threo-3-hydroxy-D-aspartate ammonia-lyase
Equation: (3R)-3-hydroxy-D-aspartate = oxaloacetate + NH4(+)
Left side:
- (3R)-3-hydroxy-D-aspartate [(3R)-3-hydroxy-D-aspartate(1−)]: CHEBI:60898; formula C4H6NO5, charge -1; SMILES [NH3+][C@@H](C(=O)[O-])[C@@H](O)C(=O)[O-]
Right side:
- oxaloacetate [oxaloacetate(2−)]: CHEBI:16452; formula C4H2O5, charge -2; SMILES O=C([O-])CC(=O)C(=O)[O-]
- NH4(+) [ammonium]: CHEBI:28938; formula H4N, charge 1; SMILES [NH4+]
Reaction SMILES (left to right): [NH3+][C@@H](C(=O)[O-])[C@@H](O)C(=O)[O-]>>O=C([O-])CC(=O)C(=O)[O-].[H][N+]([H])([H])[H]
Status: approved, chemically balanced.
Cross-references: KEGG R09683; MetaCyc RXN-11767

Enzymes curated in Swiss-Prot (1 proteins, 1 organisms):
- Delftia sp. (strain HT23): dthadh, D-threo-3-hydroxyaspartate dehydratase (B2DFG5; experimental; PMID:20843822)

Literature: PMID:20843822
